TLR1:TLR2
Signalling relations curated in SPIKE. Organism: Homo sapiens.

Complex with members: TLR1, TLR2
Downstream: TLR1:TLR2 activates (+) TIRAP by physical interaction [Kawai 2006, PMID 16410796]